Organism: Aeromonas hydrophila subsp. hydrophila (strain ATCC 7966 / DSM 30187 / BCRC 13018 / CCUG 14551 / JCM 1027 / KCTC 2358 / NCIMB 9240 / NCTC 8049)

Sub-pathway: 1,4-dihydroxy-2-naphthoate from chorismate
Step 2 of 7: 2-succinyl-5-enolpyruvyl-6-hydroxy-3-cyclohexene-1-carboxylate synthase, gene menD (AHA_0531), UniProt A0KFN8, EC 2.2.1.9
  isochorismate + 2-oxoglutarate + H(+) = 5-enolpyruvoyl-6-hydroxy-2-succinyl-cyclohex-3-ene-1-carboxylate + CO2 [RHEA:25593]
  Cofactors: Mg(2+), Mn(2+), thiamine diphosphate
  Evidence for the pathway: by sequence model

Pathway: 1,4-dihydroxy-2-naphthoate biosynthesis (quinol/quinone metabolism) in Aeromonas hydrophila subsp. hydrophila (strain ATCC 7966 / DSM 30187 / BCRC 13018 / CCUG 14551 / JCM 1027 / KCTC 2358 / NCIMB 9240 / NCTC 8049).
